RHEA:11640: anthocyanidin reductase [(2R,3R)-flavan-3-ol-forming]

Enzyme classification: EC 1.3.1.77, anthocyanidin reductase [(2R,3R)-flavan-3-ol-forming]
Equation: a (2R,3R)-flavan-3-ol + 2 NAD(+) = an anthocyanidin with a 3-hydroxy group + 2 NADH + 2 H(+)
Left side:
- a (2R,3R)-flavan-3-ol [(2R,3R)-flavan-3-ol]: CHEBI:134086; formula C15H4O2R10, charge 0; SMILES *c1c(*)c(*)c([C@H]2Oc3c(*)c(*)c(*)c(*)c3C(*)[C@H]2O)c(*)c1*
- 2 x NAD(+) [NAD(1−)]: CHEBI:57540; formula C21H26N7O14P2, charge -1; SMILES NC(=O)c1ccc[n+]([C@@H]2O[C@H](COP(=O)([O-])OP(=O)([O-])OC[C@H]3O[C@@H](n4cnc5c(N)ncnc54)[C@H](O)[C@@H]3O)[C@@H](O)[C@H]2O)c1
Right side:
- an anthocyanidin with a 3-hydroxy group [3-hydroxyanthocyanidin betaine]: CHEBI:134087; formula C15O2R10, charge 0; SMILES *c1c(*)c(*)c(-c2[o+]c3c(*)c(*)c(*)c(*)c3c(*)c2[O-])c(*)c1*
- 2 x NADH [NADH(2−)]: CHEBI:57945; formula C21H27N7O14P2, charge -2; SMILES NC(=O)C1=CN([C@@H]2O[C@H](COP(=O)([O-])OP(=O)([O-])OC[C@H]3O[C@@H](n4cnc5c(N)ncnc54)[C@H](O)[C@@H]3O)[C@@H](O)[C@H]2O)C=CC1
- 2 x H(+) [hydron]: CHEBI:15378; formula H, charge 1; SMILES [H+]
Reaction SMILES (left to right): *C1=C(*)C(*)=C([C@H]2OC3=C(*)C(*)=C(*)C(*)=C3C(*)[C@H]2O)C(*)=C1*.NC(=O)C1=CC=C[N+]([C@@H]2O[C@H](COP(=O)([O-])OP(=O)([O-])OC[C@H]3O[C@@H](N4C=NC5=C4N=CN=C5N)[C@H](O)[C@@H]3O)[C@@H](O)[C@H]2O)=C1.NC(=O)C1=CC=C[N+]([C@@H]2O[C@H](COP(=O)([O-])OP(=O)([O-])OC[C@H]3O[C@@H](N4C=NC5=C4N=CN=C5N)[C@H](O)[C@@H]3O)[C@@H](O)[C@H]2O)=C1>>*C1=C(*)C(*)=C(C2=[O+]/C3=C(*)C(*)=C(*)C(*)=C3/C(*)=C\2[O-])C(*)=C1*.NC(=O)C1=CN([C@@H]2O[C@H](COP(=O)([O-])OP(=O)([O-])OC[C@H]3O[C@@H](N4C=NC5=C4N=CN=C5N)[C@H](O)[C@@H]3O)[C@@H](O)[C@H]2O)C=CC1.NC(=O)C1=CN([C@@H]2O[C@H](COP(=O)([O-])OP(=O)([O-])OC[C@H]3O[C@@H](N4C=NC5=C4N=CN=C5N)[C@H](O)[C@@H]3O)[C@@H](O)[C@H]2O)C=CC1.[H+].[H+]
Status: approved, chemically balanced.
Cross-references: MetaCyc RXN-10693; KEGG R07351

Enzymes curated in Swiss-Prot (1 proteins, 1 organisms):
- Arabidopsis thaliana (Mouse-ear cress): BAN, Anthocyanidin reductase (Q9SEV0; experimental; PMID:12532018, PMID:14725861)

Literature: PMID:12532018, PMID:14725861
